MCHR1 (melanin-concentrating hormone receptor 1)
Signalling relations curated in SPIKE. Organism: Homo sapiens.

Member of: Rhodopsin-gamma (family)